hsa-miR-376b-3p 
Homo sapiens, miRTarBase

Content: experimentally tested microRNA to target interactions; genes are those of the organism named

Repressed targets with strong evidence (1):
- RGS1 (regulator of G protein signaling 1): Luciferase reporter assay (site GACUAAAGUCUAUGAA); PMID 34988161
